# Pyridoxine 5'-phosphate synthase (gene PDXJ, UniProt Q8A0V3, HMDBP12835); also called PNP synthase

Organism: Bacteroides thetaiotaomicron VPI-5482
EC: 2.6.99.2
Specific function: Catalyzes the complicated ring closure reaction between the two acyclic compounds 1-deoxy-D-xylulose-5-phosphate (DXP) and 3-amino-2-oxopropyl phosphate (1-amino-acetone-3-phosphate or AAP) to form pyridoxine 5'-phosphate (PNP) and inorganic phosphate.
Domains: PdxJ (PF03740)

## Pathways
Biosynthesis of cofactors (map01240); pyridoxine 5'-phosphate biosynthesis; Vitamin B6 metabolism (map00750)

## Associated metabolites
D-Erythrose

## Gene Ontology
Biological process: pyridoxine biosynthetic process
Cellular component: cytosol
Molecular function: pyridoxine 5'-phosphate synthase activity

## References
PMID 12663928